Response to DSB
Signalling map from SPIKE. Organism: Homo sapiens.
DNA double-strand breaks (DSBs) arise in cells from and exogenous and endogenous attacks on the DNA backbone. Ionizing radiation (IR)] is the main exogenous cause of DSB. Proper repair of DSBs is critical and essential for maintaining genomic integrity and stability. Eukaryotic organisms have evolved multi-potent and efficient mechanisms to repair DSBs that are divided primarily into two types of pathways: nonhomologous end joining (NHEJ) and homologous recombination (HR). The DSB repair pathways appear to compete for DSBs, but the balance between them might depend on the cell types and during different cell cycle phases of a single cell type. The selection and regulation of the DSB repair pathway involved the regulated expression and phosphorylation of repair proteins, and the availability of homologous repair templates. In order to enable a better accessibility of the repair factors to the damaged DNA, the surrounding chromatin is modified. The histone modifications includes specific phosphorylations, acetylations, ubiquitinations, and methylations, (and the reversed of these modifications), and exchange of specific histone variants, during and following the complementation of the repair process. While most DSB repair proteins appear to function exclusively in NHEJ or HR, a number of proteins influence both pathways, including the MRN ( MRE11-RAD50-NBS1) complex, BRCA1, histone H2AX, PARP-1, RAD18, DNA-dependent protein kinase catalytic subunit (DNA-PKcs), and ATM.. DNA-PKcs plays a role in mammalian NHEJ, but it also influences HR through a complex regulatory network that may involve crosstalk with ATM, and the regulation of at least 12 proteins involved in HR that are phosphorylated by DNA-PKcs and/or ATM.
Genes (159): ABL1, ABRAXAS1, ACTL6A, APTX, ATM, ATR, ATRIP, AURKA, BARD1, BAZ1B, BLM, BRCA1, BRCA2, BRCC3, BRIP1, CDC25C, CDC45, CDK5, CDKN2A, CHEK1, CHEK2, DCLRE1C, DNA2, DNMT1, E2F1, EME1, EXO1, FANCD2, FANCI, FEN1, FOXM1, H1-1, H1-2, H1-3, H1-4, H1-5, H1-6, H2AB1, H2AB2, H2AB3, H2AC1, H2AC7, H2AJ, H2AX, H2AZ1, H2AZ2, H2BC1, H2BC10, H2BC11, H2BC12, H2BC13, H2BC14, H2BC15, H2BC18, H2BC21, H2BC26, H2BC4, H2BC5, H2BC6, H2BC7, H2BC8, H2BC9, H3-3A, H3-3B, H3C1, H3C10, H3C11, H3C12, H3C13, H3C14, H3C15, H3C2, H3C3, H3C6, H3C7, H3C8, H4C1, H4C11, H4C12, H4C13, H4C14, H4C15, H4C16, H4C2, H4C3, H4C4, H4C5, H4C6, H4C8, H4C9, HDAC4, HERC2, HSF1, KAT5, KMT5B, KMT5C, LIG3, LIG4, MACROH2A1, MACROH2A2, MCPH1, MDC1, MDM2, MLH1, MRE11, NABP2, NBN, NHEJ1, PADI4, PALB2, PARP1, PAXIP1, PCNA, PML, PNKP, POLB, POLL, POLM, PRKDC, PRMT1, RAD17, RAD50, RAD51, RAD52, RAD54L, RBBP8, RECQL, RECQL4, RECQL5, RIF1, RMI1, RNF168, RNF2, RNF20, RNF40, RNF8, RPA1, SEM1, SMC1A, SMC3, TERF2, TOP3A, TOPBP1, TP53, TP53BP1, TRIM28, UBE2D3, UBE2E1, UBE2N, UIMC1, UPF1, USP1, WRN, XRCC1, XRCC2, XRCC3, XRCC4, XRCC5, XRCC6

- Caseine Kinase 2 inhibits (-) HP1-BETA (CBX1)-H3K9me by phosphorylation [PMID 18438399]
- Caseine Kinase 2 activates (+) XRCC1 by phosphorylation [PMID 11163244, 15066279]
- Caseine Kinase 2 activates (+) XRCC4 by phosphorylation [PMID 15385968]
- Caseine Kinase 2 inhibits (-) H4C15 by phosphorylation [PMID 15823538]
- Caseine Kinase 2 inhibits (-) H4C14 by phosphorylation [PMID 15823538]
- Caseine Kinase 2 inhibits (-) H4C13 by phosphorylation [PMID 15823538]
- Caseine Kinase 2 inhibits (-) H4C12 by phosphorylation [PMID 15823538]
- Caseine Kinase 2 inhibits (-) H4C11 by phosphorylation [PMID 15823538]
- Caseine Kinase 2 inhibits (-) H4C9 by phosphorylation [PMID 15823538]
- Caseine Kinase 2 inhibits (-) H4C8 by phosphorylation [PMID 15823538]
- Caseine Kinase 2 inhibits (-) H4C5 by phosphorylation [PMID 15823538]
- Caseine Kinase 2 inhibits (-) H4C4 by phosphorylation [PMID 15823538]
- Caseine Kinase 2 inhibits (-) H4C3 by phosphorylation [PMID 15823538]
- Caseine Kinase 2 inhibits (-) H4C2 by phosphorylation [PMID 15823538]
- Caseine Kinase 2 inhibits (-) H4C1 by phosphorylation [PMID 15823538]
- Caseine Kinase 2 inhibits (-) H4C6 by phosphorylation [PMID 15823538]
- Caseine Kinase 2 inhibits (-) H4C16 by phosphorylation [PMID 15823538]
- Caseine Kinase 2 activates (+) MDC1 by phosphorylation [PMID 18411307, 18772547]
- Caseine Kinase 2 activates (+) TP53 by phosphorylation [PMID 15951851]
- Caseine Kinase 2 inhibits (-) CDC25C by phosphorylation [PMID 15940255]
- XRCC1 activates (+) PNKP by physical interaction [PMID 11163244]
- RNF20-RNF40 activates (+) H2BC18 by ubiquitination [PMID 18614047]
- RNF20-RNF40 activates (+) H2BC21 by ubiquitination [PMID 18614047]
- RNF20-RNF40 activates (+) H2BC15 by ubiquitination [PMID 18614047]
- RNF20-RNF40 activates (+) H2BC13 by ubiquitination [PMID 18614047]
- RNF20-RNF40 activates (+) H2BC12 by ubiquitination [PMID 18614047]
- RNF20-RNF40 activates (+) H2BC11 by ubiquitination [PMID 18614047]
- RNF20-RNF40 activates (+) H2BC10 by ubiquitination [PMID 18614047]
- RNF20-RNF40 activates (+) H2BC9 by ubiquitination [PMID 18614047]
- RNF20-RNF40 activates (+) H2BC8 by ubiquitination [PMID 18614047]
- RNF20-RNF40 activates (+) H2BC7 by ubiquitination [PMID 18614047]
- RNF20-RNF40 activates (+) H2BC6 by ubiquitination [PMID 18614047]
- RNF20-RNF40 activates (+) H2BC5 by ubiquitination [PMID 18614047]
- RNF20-RNF40 activates (+) H2BC4 by ubiquitination [PMID 18614047]
- RNF20-RNF40 activates (+) H2BC1 by ubiquitination [PMID 18614047]
- RNF20-RNF40 activates (+) H2BC14 by ubiquitination [PMID 18614047]
- RNF20-RNF40 activates (+) H2BC26 by ubiquitination [PMID 18614047]
- KMT5B activates (+) H4C15 by methylation [PMID 19218832]
- KMT5B activates (+) H4C14 by methylation [PMID 19218832]
- KMT5B activates (+) H4C13 by methylation [PMID 19218832]
- KMT5B activates (+) H4C12 by methylation [PMID 19218832]
- KMT5B activates (+) H4C11 by methylation [PMID 19218832]
- KMT5B activates (+) H4C9 by methylation [PMID 19218832]
- KMT5B activates (+) H4C8 by methylation [PMID 19218832]
- KMT5B activates (+) H4C5 by methylation [PMID 19218832]
- KMT5B activates (+) H4C4 by methylation [PMID 19218832]
- KMT5B activates (+) H4C3 by methylation [PMID 19218832]
- KMT5B activates (+) H4C2 by methylation [PMID 19218832]
- KMT5B activates (+) H4C1 by methylation [PMID 19218832]
- KMT5B activates (+) H4C6 by methylation [PMID 19218832]
- KMT5B activates (+) H4C16 by methylation [PMID 19218832]
- KMT5C activates (+) H4C15 by methylation [PMID 19218832]
- KMT5C activates (+) H4C14 by methylation [PMID 19218832]
- KMT5C activates (+) H4C13 by methylation [PMID 19218832]
- KMT5C activates (+) H4C12 by methylation [PMID 19218832]
- KMT5C activates (+) H4C11 by methylation [PMID 19218832]
- KMT5C activates (+) H4C9 by methylation [PMID 19218832]
- KMT5C activates (+) H4C8 by methylation [PMID 19218832]
- KMT5C activates (+) H4C5 by methylation [PMID 19218832]
- KMT5C activates (+) H4C4 by methylation [PMID 19218832]
- KMT5C activates (+) H4C3 by methylation [PMID 19218832]
- KMT5C activates (+) H4C2 by methylation [PMID 19218832]
- KMT5C activates (+) H4C1 by methylation [PMID 19218832]
- KMT5C activates (+) H4C6 by methylation [PMID 19218832]
- KMT5C activates (+) H4C16 by methylation [PMID 19218832]
- RNF168 activates (+) H2AZ2 by ubiquitination [PMID 18443409]
- RNF168 activates (+) H2AJ by ubiquitination [PMID 18443409]
- RNF168 activates (+) H2AB3 by ubiquitination [PMID 18443409]
- RNF168 activates (+) MACROH2A2 by ubiquitination [PMID 18443409]
- RNF168 activates (+) H2AB2 by ubiquitination [PMID 18443409]
- RNF168 activates (+) H2AB1 by ubiquitination [PMID 18443409]
- RNF168 activates (+) H2AZ1 by ubiquitination [PMID 18443409]
- RNF168 activates (+) H2AC1 by ubiquitination [PMID 18443409]
- RNF168 activates (+) H2AX by ubiquitination [PMID 18443409]
- RNF168 activates (+) MACROH2A1 by ubiquitination [PMID 18443409]
- RNF2 inhibits (-) H2AZ2 by ubiquitination [PMID 15386022]
- RNF2 inhibits (-) H2AJ by ubiquitination [PMID 15386022]
- RNF2 inhibits (-) H2AB3 by ubiquitination [PMID 15386022]
- RNF2 inhibits (-) MACROH2A2 by ubiquitination [PMID 15386022]
- RNF2 inhibits (-) H2AB2 by ubiquitination [PMID 15386022]
- RNF2 inhibits (-) H2AB1 by ubiquitination [PMID 15386022]
- RNF2 inhibits (-) H2AZ1 by ubiquitination [PMID 15386022]
- RNF2 inhibits (-) H2AC1 by ubiquitination [PMID 15386022]
- RNF2 inhibits (-) H2AX by ubiquitination [PMID 15386022]
- RNF2 inhibits (-) MACROH2A1 by ubiquitination [PMID 15386022]
- Gamma H2AX - MDC1 activates (+) BLM [PMID 18644834]
- Gamma H2AX - MDC1 activates (+) NuA4/Tip60 HAT complex by physical interaction [PMID 16904321]
- Gamma H2AX - MDC1 activates (+) NBN by physical interaction [PMID 17963495]
- Gamma H2AX - MDC1 activates (+) RNF8 by physical interaction [PMID 18001824]
- BLM activates (+) TP53 by physical interaction [PMID 15806145]
- BLM activates (+) Damage processing by dephosphorylation [PMID 19444312]
- NuA4/Tip60 HAT complex activates (+) H4C15 by acetylation [PMID 14966270, 16904321]
- NuA4/Tip60 HAT complex activates (+) H4C14 by acetylation [PMID 14966270, 16904321]
- NuA4/Tip60 HAT complex activates (+) H4C13 by acetylation [PMID 14966270, 16904321]
- NuA4/Tip60 HAT complex activates (+) H4C12 by acetylation [PMID 14966270, 16904321]
- NuA4/Tip60 HAT complex activates (+) H4C11 by acetylation [PMID 14966270, 16904321]
- NuA4/Tip60 HAT complex activates (+) H4C9 by acetylation [PMID 14966270, 16904321]
- NuA4/Tip60 HAT complex activates (+) H4C8 by acetylation [PMID 14966270, 16904321]
- NuA4/Tip60 HAT complex activates (+) H4C5 by acetylation [PMID 14966270, 16904321]
- NuA4/Tip60 HAT complex activates (+) H4C4 by acetylation [PMID 14966270, 16904321]
- NuA4/Tip60 HAT complex activates (+) H4C3 by acetylation [PMID 14966270, 16904321]
- NuA4/Tip60 HAT complex activates (+) H4C2 by acetylation [PMID 14966270, 16904321]
- NuA4/Tip60 HAT complex activates (+) H4C1 by acetylation [PMID 14966270, 16904321]
- NuA4/Tip60 HAT complex activates (+) H4C6 by acetylation [PMID 14966270, 16904321]
- NuA4/Tip60 HAT complex activates (+) H4C16 by acetylation [PMID 14966270, 16904321]
- NuA4/Tip60 HAT complex activates (+) ATM by acetylation [PMID 17923702]
- RPA1 activates (+) ATR-ATRIP [nucleoplasm] by physical interaction [PMID 15743907]
- RPA1 activates (+) BRIP1 by physical interaction [PMID 17596542, 19419957]
- RPA1 activates (+) FEN1 by physical interaction [PMID 15592449]
- AURKA inhibits (-) TP53 by phosphorylation [PMID 17259342]
- AURKA activates (+) BRCA1 by phosphorylation [PMID 14990569]
- CyclinB-Cdc2 (CDK1)- M-phase-promoting factor (MPF) inhibits (-) Replication Factor C by phosphorylation [PMID 12947101]
- CyclinB-Cdc2 (CDK1)- M-phase-promoting factor (MPF) inhibits (-) BRCA2 by phosphorylation [PMID 15800615]
- Replication Factor C activates (+) PCNA by physical interaction [PMID 14530260]
- FANC(A-B-C-E-F-G-L-M) activates (+) FANCI by ubiquitination. The E2 ubiquitine ligase is UBE2T. The catalytic subunit semms to be FANCL. [PMID 17488615]
- FANC(A-B-C-E-F-G-L-M) activates (+) FANCD2 by ubiquitination. The E2 ubiquitine ligase is UBE2T. The catalytic subunit semms to be FANCL. [PMID 16357213]
- USP1 inhibits (-) FANCI by deubiqitination [PMID 17488615]
- USP1 inhibits (-) FANCD2 by deubiqitination [PMID 16633336]
- ACTL6A activates (+) ATM by acetylation [PMID 16141325]
- ARF-MDM2 activates (+) TP53 by indirect [PMID 16915296]
- BARD1 activates (+) BRCA1 by physical interaction [PMID 18369654]
- BAZ1B activates (+) H2AX by phosphorylation. Tyr 142 [PMID 19092802]
- CDK5 activates (+) ATM by phosphorylation. Neurons [PMID 19151707]
- CycA-Cdk2 inhibits (-) BRCA2 by phosphorylation [PMID 15800615]
- DNA2 activates (+) Damage processing [PMID 18805091, 19444312]
- EME1 activates (+) Damage processing. EME1 and MUS81 (MIM 606591) form an endonuclease complex that cleaves branched DNA structures, especially those arising during stalled DNA replication [PMID 18772547]
- FOXM1 activates (+) BRCA2 by transcription regulation [PMID 17101782]
- HSF1 activates (+) DNA-PK by physical interaction [PMID 12919958]
- HTATIP(KAT5)-UBE2N(UBC13) activates (+) H2AX by acetylation [PMID 17709392]
- Ionising Radiation activates (+) Double Strand Break [PMID 17963495]
- Double Strand Break activates (+) Ku heterodimer (Ku-70-ku-80) XRCC6-XRCC5 by physical interaction [PMID 17963495]
- Double Strand Break activates (+) Single Stranded DNA by indirect [PMID 17312392]
- Double Strand Break activates (+) PARP1 by physical interaction [PMID 11536292, 18025084]
- Double Strand Break activates (+) H2AX by transcription regulation [PMID 16288057]
- Ku heterodimer (Ku-70-ku-80) XRCC6-XRCC5 activates (+) WRN by physical interaction [PMID 12177300, 12919958]
- Ku heterodimer (Ku-70-ku-80) XRCC6-XRCC5 activates (+) XRCC4 by physical interaction [PMID 17124166]
- Ku heterodimer (Ku-70-ku-80) XRCC6-XRCC5 activates (+) PRKDC by physical interaction [PMID 17963495]
- WRN activates (+) DNA Polymerase delta tetramer [nucleoplasm] by physical interaction [PMID 10781066]
- WRN activates (+) RAD52 by physical interaction [PMID 12919958]
- XRCC4 activates (+) PNKP [PMID 12032095]
- PNKP activates (+) Damage processing by transcription regulation [PMID 16822724]
- Single Stranded DNA activates (+) RAD52 by physical interaction [PMID 11454867]
- PARP1 activates (+) MRE11 by physical interaction [PMID 18025084]
- PARP1 activates (+) ATM by phosphorylation [PMID 17459151, 18025084]
- LIG3 activates (+) Damage processing by transcription regulation [PMID 18250087]
- LIG4 activates (+) Damage processing by transcription regulation [PMID 16822724]
- PALB2 activates (+) BRCA2 by physical interaction [PMID 17200668]
- PML activates (+) TOPBP1 by physical interaction [PMID 12919958]
- POLL activates (+) Damage processing [PMID 15964833]
- POLM activates (+) Damage processing [PMID 16822724]
- PRMT1 activates (+) MRE11 by methylation [PMID 15741314]
- SEM1 activates (+) BRCA2 by physical interaction [PMID 16205630]
- SWI/SNF activates (+) TP53 [PMID 11950834]
- UBE2D3 activates (+) BRCA1 by physical interaction [PMID 18369654]
- XRCC5 activates (+) PRKDC by physical interaction [PMID 18285803]
- single stranded DNA activates (+) RAD17 by physical interaction [PMID 18082599]
- KAT5 activates (+) PRKDC by acetylation [PMID 16603769]
- KAT5 activates (+) H3C13 by acetylation [PMID 10096020]
- KAT5 activates (+) H3C15 by acetylation [PMID 10096020]
- KAT5 activates (+) H3-3B by acetylation [PMID 10096020]
- KAT5 activates (+) H3-3A by acetylation [PMID 10096020]
- KAT5 activates (+) H3C12 by acetylation [PMID 10096020]
- KAT5 activates (+) H3C11 by acetylation [PMID 10096020]
- KAT5 activates (+) H3C10 by acetylation [PMID 10096020]
- KAT5 activates (+) H3C8 by acetylation [PMID 10096020]
- KAT5 activates (+) H3C7 by acetylation [PMID 10096020]
- KAT5 activates (+) H3C6 by acetylation [PMID 10096020]
- KAT5 activates (+) H2AC7 by acetylation [PMID 10096020]
- KAT5 activates (+) H3C3 by acetylation [PMID 10096020]
- KAT5 activates (+) H3C2 by acetylation [PMID 10096020]
- KAT5 activates (+) H3C1 by acetylation [PMID 10096020]
- KAT5 activates (+) H3C14 by acetylation [PMID 10096020]
- KAT5 activates (+) H4C15 by acetylation [PMID 10096020]
- KAT5 activates (+) H4C14 by acetylation [PMID 10096020]
- KAT5 activates (+) H4C13 by acetylation [PMID 10096020]
- KAT5 activates (+) H4C12 by acetylation [PMID 10096020]
- KAT5 activates (+) H4C11 by acetylation [PMID 10096020]
- KAT5 activates (+) H4C9 by acetylation [PMID 10096020]
- KAT5 activates (+) H4C8 by acetylation [PMID 10096020]
- KAT5 activates (+) H4C5 by acetylation [PMID 10096020]
- KAT5 activates (+) H4C4 by acetylation [PMID 10096020]
- KAT5 activates (+) H4C3 by acetylation [PMID 10096020]
- KAT5 activates (+) H4C2 by acetylation [PMID 10096020]
- KAT5 activates (+) H4C1 by acetylation [PMID 10096020]
- KAT5 activates (+) H4C6 by acetylation [PMID 10096020]
- KAT5 activates (+) H4C16 by acetylation [PMID 10096020]
- KAT5 activates (+) ATM by acetylation [PMID 16141325]
- KAT5 activates (+) H2AZ2 by acetylation [PMID 10096020]
- KAT5 activates (+) H2AJ by acetylation [PMID 10096020]
- KAT5 activates (+) H2AB3 by acetylation [PMID 10096020]
- KAT5 activates (+) MACROH2A2 by acetylation [PMID 10096020]
- KAT5 activates (+) H2AB2 by acetylation [PMID 10096020]
- KAT5 activates (+) H2AB1 by acetylation [PMID 10096020]
- KAT5 activates (+) H2AZ1 by acetylation [PMID 10096020]
- KAT5 activates (+) H2AC1 by acetylation [PMID 10096020]
- KAT5 activates (+) H2AX by acetylation [PMID 10096020]
- KAT5 activates (+) MACROH2A1 by acetylation [PMID 10096020]
- PRKDC activates (+) PRKDC by phosphorylation [PMID 17353268]
- PRKDC activates (+) HERC2 by phosphorylation [PMID 20023648]
- PRKDC inhibits (-) UPF1 by phosphorylation [PMID 18158334]
- PADI4 inhibits (-) H3C13 [PMID 15339660]
- PADI4 inhibits (-) H3C15 [PMID 15339660]
- PADI4 inhibits (-) H3-3B [PMID 15339660]
- PADI4 inhibits (-) H3-3A [PMID 15339660]
- PADI4 inhibits (-) H3C12 [PMID 15339660]
- PADI4 inhibits (-) H3C11 [PMID 15339660]
- PADI4 inhibits (-) H3C10 [PMID 15339660]
- PADI4 inhibits (-) H3C8 [PMID 15339660]
- PADI4 inhibits (-) H3C7. Peptidyl arginine deiminase 4 (PADI4) specifically deiminates, arginine residues R2, R8, R17, and R26 in the H3 tail. [PMID 15339660]
- PADI4 inhibits (-) H3C6 [PMID 15339660]
- PADI4 inhibits (-) H2AC7 [PMID 15339660]
- PADI4 inhibits (-) H3C3 [PMID 15339660]
- PADI4 inhibits (-) H3C2 [PMID 15339660]
- PADI4 inhibits (-) H3C1 [PMID 15339660]
- PADI4 inhibits (-) H3C14 [PMID 15339660]
- PADI4 inhibits (-) H4C15 by dephosphorylation [PMID 15345777]
- PADI4 inhibits (-) H4C14 by dephosphorylation [PMID 15345777]
- PADI4 inhibits (-) H4C13 by dephosphorylation [PMID 15345777]
- PADI4 inhibits (-) H4C12 by dephosphorylation [PMID 15345777]
- PADI4 inhibits (-) H4C11 by dephosphorylation [PMID 15345777]
- PADI4 inhibits (-) H4C9 by dephosphorylation [PMID 15345777]
- PADI4 inhibits (-) H4C8 by dephosphorylation [PMID 15345777]
- PADI4 inhibits (-) H4C5 by dephosphorylation [PMID 15345777]
- PADI4 inhibits (-) H4C4 by dephosphorylation [PMID 15345777]
- PADI4 inhibits (-) H4C3 by dephosphorylation [PMID 15345777]
- PADI4 inhibits (-) H4C2 by dephosphorylation [PMID 15345777]
- PADI4 inhibits (-) H4C1 by dephosphorylation [PMID 15345777]
- PADI4 inhibits (-) H4C6 by dephosphorylation [PMID 15345777]
- PADI4 inhibits (-) H4C16 by dephosphorylation [PMID 15345777]
- H3C13 activates (+) TP53BP1 by physical interaction [PMID 16774833]
- H3C15 activates (+) TP53BP1 by physical interaction [PMID 16774833]
- H3-3B activates (+) TP53BP1 by physical interaction [PMID 16774833]
- H3-3A activates (+) TP53BP1 by physical interaction [PMID 16774833]
- H3C12 activates (+) TP53BP1 by physical interaction [PMID 16774833]
- H3C11 activates (+) TP53BP1 by physical interaction [PMID 16774833]
- H3C10 activates (+) TP53BP1 by physical interaction [PMID 16774833]
- H3C8 activates (+) TP53BP1 by physical interaction [PMID 16774833]
- H3C7 activates (+) TP53BP1 by physical interaction [PMID 16774833]
- H3C6 activates (+) TP53BP1 by physical interaction [PMID 16774833]
- H2AC7 activates (+) TP53BP1 by physical interaction [PMID 16774833]
- H3C3 activates (+) TP53BP1 by physical interaction [PMID 16774833]
- H3C2 activates (+) TP53BP1 by physical interaction [PMID 16774833]
- H3C1 activates (+) TP53BP1 by physical interaction [PMID 16774833]
- H3C14 activates (+) TP53BP1 by physical interaction [PMID 16774833]
- H4C15 activates (+) TP53BP1 by physical interaction [PMID 18296440, 19218832]
- H4C14 activates (+) TP53BP1 by physical interaction [PMID 18296440, 19218832]
- H4C13 activates (+) TP53BP1 by physical interaction [PMID 18296440, 19218832]
- H4C12 activates (+) TP53BP1 by physical interaction [PMID 18296440, 19218832]
- H4C11 activates (+) TP53BP1 by physical interaction [PMID 18296440, 19218832]
- H4C9 activates (+) TP53BP1 by physical interaction [PMID 18296440, 19218832]
- H4C8 activates (+) TP53BP1 by physical interaction [PMID 18296440, 19218832]
- H4C5 activates (+) TP53BP1 by physical interaction [PMID 18296440, 19218832]
- H4C4 activates (+) TP53BP1 by physical interaction [PMID 18296440, 19218832]
- H4C3 activates (+) TP53BP1 by physical interaction [PMID 18296440, 19218832]
- H4C2 activates (+) TP53BP1 by physical interaction [PMID 18296440, 19218832]
- H4C1 activates (+) TP53BP1 by physical interaction [PMID 18296440, 19218832]
- H4C6 activates (+) TP53BP1 by physical interaction [PMID 18296440, 19218832]
- H4C16 activates (+) TP53BP1 by physical interaction. Found in Drosophila [PMID 18296440, 19218832]
- ATM activates (+) CHEK2 by phosphorylation. At the beginning of this reaction, 1 molecule of 'ATP', and 1 molecule of 'Chk2' are present. At the end of this reaction, 1 molecule of 'phospho-Chk2', and 1 molecule of 'ADP' are present.

This reaction takes place in the 'nucleus' and  is mediated by the 'kinase activity' of 'phospho-ATM (Ser 1981)'.
Generated from Reactome catalysis kinase_activity_of_phospho_ATM__Ser_1981___nucleoplasm_3 and reaction Phosphorylation and activation of CHK2 by ATM(Phosphorylation_and_activation_of_CHK2_by_ATM) [PMID 9889122, 12773400]
- ATM activates (+) NABP2 by phosphorylation [PMID 18449195]
- ATM inhibits (-) UPF1 by phosphorylation [PMID 18158334]
- ATM activates (+) SMC3 by phosphorylation. Shelly [PMID 18442975]
- ATM inhibits (-) EXO1 by phosphorylation. In the second paper it was shown that the enzymatic activity of exo1 is lower after the phosphorylation of S714 by ATM, but on the same time the recruitment of RAD51 to the DSB is higher abd needed this phosphrylation, as the S TO A mutation cause a defective recruitment of RAD51 to the area of the DSB. [PMID 20019063]
- ATM activates (+) SMC1A by phosphorylation. Ser966 [PMID 11877376]
- ATM activates (+) E2F1 by phosphorylation. Ser31 [PMID 11459832]
- ATM activates (+) ABL1 by phosphorylation [PMID 9168116, 15686624]
- ATM activates (+) DNA-PK by phosphorylation [PMID 17189255]
- ATM inhibits (-) TRIM28 by phosphorylation. relaxation of chromatine after DNA damage [PMID 17942393, 20424263]
- ATM activates (+) DCLRE1C by phosphorylation [PMID 15456891, 15468306]
- ATM inhibits (-) MDM2 by phosphorylation. Phosphorylation on Mdm2-Ser395 [PMID 10611322, 19816404]
- ATM activates (+) TERF2 by phosphorylation [PMID 16223874]
- ATM activates (+) RIF1 by phosphorylation [PMID 15342490, 18077418]
- ATM activates (+) H2AX by phosphorylation [PMID 16531125, 18285803]
- ATM activates (+) MDC1 by phosphorylation [PMID 18006705]
- ATM activates (+) TP53 by phosphorylation. Ser15 [PMID 9733514, 9733515, 9843217]
- ATM activates (+) BRCA1 by phosphorylation [PMID 10550055, 11278964]
- ATM activates (+) RAD17 by phosphorylation. S635, S645 [PMID 11418864, 11687627]
- ATM activates (+) TOPBP1 by phosphorylation. Xenopus [PMID 19279141]
- ATM activates (+) FANCD2 by phosphorylation [PMID 12612651]
- CHEK2 inhibits (-) CDC25C by phosphorylation. Chek2 = Cds1 [PMID 10681541]
- CHEK2 activates (+) BRCA1 by phosphorylation [PMID 10724175]
- EXO1 activates (+) Damage processing. In S.serevisiae !! - but probably also in vertebrates In meiotic cells, the exo1 mutation reduces the processing of DSBs and the frequency of crossing over, but not the frequency of gene conversion. These results suggest that Exo1 functions in the processing of DSB ends and in meiotic crossing over. [PMID 10888664]
- E2F1 activates (+) CHEK1 by transcription regulation [PMID 18660752]
- E2F1 activates (+) BRCA1 by transcription regulation. Generated from Curie catalysis cre913 and reaction (re913) [PMID 18319725, 18660752]
- E2F1 activates (+) RAD51 by transcription regulation [PMID 17218262]
- ABL1 inhibits (-) DNA-PK by phosphorylation [PMID 9109492, 9295282, 15686624]
- DNA-PK inhibits (-) TRIM28 by phosphorylation [PMID 19444312]
- DNA-PK activates (+) DCLRE1C by phosphorylation [PMID 14726021]
- DNA-PK activates (+) NHEJ secondary complex by phosphorylation [PMID 14726021]
- DCLRE1C activates (+) NHEJ secondary complex by phosphorylation [PMID 16857680]
- MDM2 inhibits (-) KAT5 by physical interaction. Mediation of its degradation by the proteosome [PMID 16904321]
- MDM2 inhibits (-) TP53 by physical interaction [PMID 11331603, 19579266, 20639885]
- RNF8 activates (+) H2AZ2 by ubiquitination [PMID 18001824, 19797077]
- RNF8 activates (+) H2AJ by ubiquitination [PMID 18001824, 19797077]
- RNF8 activates (+) H2AB3 by ubiquitination [PMID 18001824, 19797077]
- RNF8 activates (+) MACROH2A2 by ubiquitination [PMID 18001824, 19797077]
- RNF8 activates (+) H2AB2 by ubiquitination [PMID 18001824, 19797077]
- RNF8 activates (+) H2AB1 by ubiquitination [PMID 18001824, 19797077]
- RNF8 activates (+) H2AZ1 by ubiquitination [PMID 18001824, 19797077]
- RNF8 activates (+) H2AC1 by ubiquitination [PMID 18001824, 19797077]
- RNF8 activates (+) H2AX by ubiquitination [PMID 18001824, 19797077]
- RNF8 activates (+) MACROH2A1 by ubiquitination [PMID 18001824, 19797077]
- H2AX activates (+) MCPH1 by physical interaction [PMID 17599047]
- H2AX activates (+) MDC1 by physical interaction [PMID 16427009]
- H2AX activates (+) TP53BP1 by physical interaction [PMID 12697768]
- MDC1 activates (+) RNF8 by indirect [PMID 18001824]
- MDC1 activates (+) TP53BP1 by physical interaction [PMID 16009723]
- TP53BP1 activates (+) HDAC4 by physical interaction [PMID 16945145]
- TP53BP1 activates (+) TP53 by physical interaction [PMID 17634560]
- TP53 activates (+) PADI4 by transcription regulation [PMID 19843866]
- TP53 activates (+) PCNA by transcription regulation [PMID 7915517]
- TP53 inhibits (-) CDC25C by transcription regulation. Automated transfer [PMID 18431400]
- PCNA activates (+) DNA Polymerase delta tetramer [nucleoplasm] by physical interaction [PMID 9038370]
- PCNA activates (+) DNMT1 by physical interaction [PMID 17991895, 18384127]
- DNA Polymerase delta tetramer [nucleoplasm] activates (+) Damage processing [PMID 10781066]
- ATR activates (+) CHEK1 by phosphorylation [PMID 10859163, 10859164, 11090622, 11390642, 12766152, 12781359, 15190204, 15272308, 15279789, 16360315, 16431910]
- ATR activates (+) BRCA1 by phosphorylation. QIN [PMID 12773400, 17478428, 20936109]
- ATR activates (+) UIMC1 by phosphorylation. After exposer to UV (Phosphorylation on Serin 205) [PMID 18519686]
- ATR activates (+) RAD17 by phosphorylation [PMID 11418864]
- ATR activates (+) 911 by phosphorylation [PMID 16436514]
- ATR regulates (effect not stated) FANCD2 by phosphorylation. Stokes et al (Comb Lab) [PMID 15616588, 18077418, 18082599]
- CHEK1 inhibits (-) CDC25C by phosphorylation. Ser 216 [PMID 10681541]
- CHEK1 activates (+) RAD51 by phosphorylation. promotes homologous recombination [PMID 18285803]
- BRCA1 activates (+) RBBP8 by ubiquitination [PMID 18369654]
- RAD17 activates (+) 911 by physical interaction [PMID 18082599]
- 911 activates (+) POLB by physical interaction [PMID 15314187]
- 911 activates (+) TOPBP1 by physical interaction [PMID 17636252]
- TOPBP1 activates (+) ATR by physical interaction [PMID 16285702, 18066086, 18769153]
- TOPBP1 activates (+) CDC45 by physical interaction [PMID 17887956]
- MRE11-RAD50-NBS1 activates (+) ATM by physical interaction [PMID 18066086, 18285803]
- MRE11-RAD50-NBS1 activates (+) RBBP8 by physical interaction [PMID 17965729]
- MRE11-RAD50-NBS1 activates (+) RECQL5 by physical interaction [PMID 19270065]
- MRE11-RAD50-NBS1 activates (+) Damage processing [PMID 18157161]
- RBBP8 activates (+) MRE11-RAD50-NBS1 by physical interaction [PMID 17965729]
- RECQL5 inhibits (-) RAD51 by physical interaction [PMID 20348101]
- RAD51 activates (+) RAD52 by physical interaction [PMID 10448035]
- RAD52 activates (+) RAD51 by physical interaction [PMID 10448035]
- RNF20 activates (+) RNF40 by physical interaction [PMID 21362549]
- RNF40 activates (+) RNF20 by physical interaction [PMID 21362549]
- ATR-ATRIP [nucleoplasm] consists of ATR, ATRIP
- Bloom syndrome protein complex consists of TOP3A, BLM, RMI1
- INTS3-MISE hSSB1 (IMS1) complex. consists of NABP2
- WSTFISWI ATP-dependent chromatin-remodelling complex consists of BAZ1B
- FANCD2-BRCA2 consists of FANCD2, BRCA2
- Ku heterodimer (Ku-70-ku-80) XRCC6-XRCC5 consists of XRCC5, XRCC6
- APTX-XRCC1-LIG3 consists of APTX, LIG3, XRCC1
- APTX-XRCC4-LIG4 consists of LIG4
- Gamma H2AX - MDC1 consists of H2AX, MDC1
- NHEJ secondary complex consists of NHEJ1, LIG4, XRCC4
- DNA-PK consists of PRKDC, XRCC6
- BRCA-1-associated genome surveillance complex consists of BRCA1, MLH1, ATM, BLM, RAD50, NBN, MRE11
- MRE11-RAD50-NBS1 consists of RAD50, NBN, MRE11
- RNF20-RNF40 consists of RNF20, RNF40, UBE2E1
- WRN-LIG3 consists of LIG3
- UIMCI-BRCA1-BARD1-BRCC3 consists of BRCC3, UIMC1, BARD1, BRCA1, ABRAXAS1
- NuA4/Tip60 HAT complex consists of KAT5, ACTL6A
- Cohesin (mytotic) consists of SMC1A, SMC3
- HTATIP(KAT5)-UBE2N(UBC13) consists of KAT5, UBE2N
- E3 ligase ube2n-rnf8 consists of RNF8, UBE2N
- ARF-MDM2 consists of MDM2, CDKN2A
- HR Recombinase complex consists of RAD50, RAD51, RAD52, RAD54L, XRCC2, XRCC3